1,3,4-oxadiazole
Homo sapiens, Comparative Toxicogenomics Database, MeSH C583463

Effects on cell and tissue processes:
- 1,3,4-oxadiazole analog results in decreased cell population proliferation, in HeLa Cells (PMID 25993309)
- 1,3,4-oxadiazole analog results in decreased cell population proliferation, in MCF-7 Cells (PMID 25993309)
